OR10A3 (olfactory receptor, family 10, subfamily A, member 3)
Signalling relations curated in SPIKE. Organism: Homo sapiens.

- Member of: Olfactory receptors-F10 (family)